Protein: ALYREF (Aly/REF export factor)
Species: Homo sapiens
Database: PhosphoSitePlus regulatory sites
Protein type: Chaperone; RNA-binding; Spliceosome; Transcription, coactivator/corepressor
UniProt: Q86V81

Modified sites with a known effect (1):
- T219 phosphorylation: GGGTRRGtRGGARGR | domain FoP_duplication | function: activity, induced | process: cell growth, altered | note: required for THOC4 mRNA export activity | PMID 18562279
